Galactose metabolism in Thermosipho africanus (strain TCF52B)

Class: Carbohydrate metabolism

Member: Galactokinase, gene galK (THA_1581), UniProt B7IDE2, EC 2.7.1.6
  alpha-D-galactose + ATP = alpha-D-galactose 1-phosphate + ADP + H(+) [RHEA:13553]
  Location: Cytoplasm
  Evidence for the pathway: by sequence model
